VEGFA: pathway-derived functional interactions
Reactome functional interaction network. Organism: Homo sapiens.

VEGFA acts on [activation, same complex, shared input] CDC42, IQGAP1, PLCG1, PTPN11.
VEGFA acts on [activation, shared input] PRKACA.
VEGFA acts on [activation] ARF1, FES, GAB1, GRB2, NOS3.
VEGFA acts on [catalysis, same complex, shared input] HSP90AA1.
VEGFA acts on [catalysis] MAPK11, MAPK12, MAPK13, MAPK14, RAC1, VAV1, VAV2, VAV3.
VEGFA acts on and is acted on by [activation, catalysis, same complex, shared input] PTK2, PTK2B, RHOA, ROCK1, SRC.
VEGFA acts on and is acted on by [activation, catalysis] ROCK2.
VEGFA acts on and is acted on by [activation] PTPRJ.
VEGFA acts on and is acted on by [catalysis, same complex, shared input] ITGAV, ITGB3, SHB.
VEGFA inhibits (-) [inhibition, same complex, shared input] CBL.
VEGFA is acted on by [activation, same complex, same reaction, shared input] DNM2.
VEGFA is acted on by [activation, same complex, shared input] ITGB1, VTN.
VEGFA is acted on by [activation] AKAP1, FBXW11, ITGA1, PTPN2, PTPN6.
VEGFA is acted on by [catalysis, inhibition, same complex, shared input] KDR.
VEGFA is acted on by [expression control] CCNT2, CTCF, EGR1, EP300, EPAS1, ETS1, HIF1A, JUN, NFKB1, PGR, PPARA, PPARD, PPARG, RAD21, RARA, SMAD3, SP1, STAT3, TFAP2A, TP53, ZBTB7A.
VEGFA is functionally linked, without direction, to [same complex, same reaction, shared input] MYOF.
VEGFA is functionally linked, without direction, to [same complex, shared input] AXL, BCAR1, CD2AP, CRK, CTNNA1, CTNNB1, DOCK1, ELMO1, ELMO2, FLT1, FLT4, FYN, GPC1, ITGA3, ITGA9, NCK1, NCK2, NRP1, NRP2, PAK2, PIK3CA, PIK3CB, PIK3R1, PIK3R2, PXN, SH2D2A, SHC2.
VEGFA is functionally linked, without direction, to [same complex] CDH5, PGF.
VEGFA is functionally linked, without direction, to [same reaction] GNAI1, GNAI2, GNAI3, GNAO1, GNAZ, S1PR3.